iLB1027_lipid: Transport, chloroplast
Organism: Phaeodactylum tricornutum CCAP 1055/1
96 reactions and 27 genes.

1. 3-Methyl-2-oxopentanoate transport, chloroplast (3MOPt_h)
   (S)-3-Methyl-2-oxopentanoate [cytosol] ⇌ (S)-3-Methyl-2-oxopentanoate [chloroplast]

2. Photon transport, chloroplast (PHOt_h)
   Light [cytosol] → Light [chloroplast]

3. Glyceraldehyde 3-phosphate transport via triose-phosphate translocator (from chloroplast) (G3P_pi_thr)
   Glyceraldehyde 3-phosphate [cytosol] + Phosphate [chloroplast] → Glyceraldehyde 3-phosphate [chloroplast] + Phosphate [cytosol]
   Genes: Tpt3 [PHATRDRAFT_54017] or PHATRDRAFT_43320 or Tpt1 [PHATRDRAFT_24610] or TPT2 [PHATRDRAFT_50742]

4. Sodium-dependent pyruvate transporter, chloroplast (PYRNAt_h)
   Sodium [cytosol] + Pyruvate [cytosol] ⇌ Sodium [chloroplast] + Pyruvate [chloroplast]
   Genes: PHATRDRAFT_3046

5. Phosphoglycerate: Pi antiporter, chloroplast (PGTPti_h)
   D-Glycerate 2-phosphate [cytosol] + Phosphate [chloroplast] ⇌ D-Glycerate 2-phosphate [chloroplast] + Phosphate [cytosol]
   Genes: Tpt3 [PHATRDRAFT_54017] or PHATRDRAFT_43320 or Tpt1 [PHATRDRAFT_24610] or TPT2 [PHATRDRAFT_50742]

6. 6-Phosphogluconate: Pi antiporter (6PGTt_h)
   6-Phospho-D-gluconate [cytosol] + Phosphate [chloroplast] ⇌ 6-Phospho-D-gluconate [chloroplast] + Phosphate [cytosol]

7. Ribulose-5-phosphate: Pi antiporter (Ru5PPi_th)
   Phosphate [chloroplast] + D-Ribulose 5-phosphate [cytosol] ⇌ Phosphate [cytosol] + D-Ribulose 5-phosphate [chloroplast]

8. Xylulose-5-phosphate: Pi antiporter (Xu5PPi_th)
   Phosphate [chloroplast] + D-Xylulose 5-phosphate [cytosol] ⇌ Phosphate [cytosol] + D-Xylulose 5-phosphate [chloroplast]

9. 2-Oxobutanoate transport, chloroplast (2OBUTt_h)
   2-Oxobutanoate [cytosol] ⇌ 2-Oxobutanoate [chloroplast]

10. Anthranilate transport via diffusion, chloroplast (ANTHt_h)
   Anthranilate [cytosol] ⇌ Anthranilate [chloroplast]

11. Biotin transport from the cytosol to the plastid (BIOTINt_h)
   Biotin [cytosol] → Biotin [chloroplast]

12. 1-EPA-2-lysophosphatic acid transport to plastid from cytoplasm (EPALPAt_h)
   1-(5Z,8Z,11Z,14Z,17Z)-Eicosapentaenoyl-sn-glycerol-3-phosphate [cytosol] → 1-(5Z,8Z,11Z,14Z,17Z)-Eicosapentaenoyl-sn-glycerol-3-phosphate [chloroplast]

13. Glycerol-3-galactose transport to cytosol from plastid (G3MGt_c)
   Galactosylglycerol [chloroplast] ⇌ Galactosylglycerol [cytosol]

14. Glycerol-3-digalactose transport to cytosol from plastid (G3DG_tc)
   3-(6-O-alpha-D-galactosyl-beta-D-Galactosyl)-sn-glycerol [chloroplast] ⇌ 3-(6-O-alpha-D-galactosyl-beta-D-Galactosyl)-sn-glycerol [cytosol]

15. Ascorbate transport between plastid and cytosol (ASCBt_h)
   L-Ascorbate [cytosol] ⇌ L-Ascorbate [chloroplast]

16. Ascorbate exchange, thylakoid (ASCBt_u)
   L-Ascorbate [chloroplast] → L-Ascorbate [thylakoid]

17. CO2 chloroplast transport (CO2th)
   CO2 [cytosol] ⇌ CO2 [chloroplast]

18. Na/HCO3 cotransport, chloroplast (NAHCO3t_h)
   Bicarbonate [cytosol] + Sodium [cytosol] ⇌ Bicarbonate [chloroplast] + Sodium [chloroplast]
   Genes: SLC4A_1 [PHATRDRAFT_45656]

19. Nitrite transport, chloroplast (NO2th)
   Nitrite [cytosol] ⇌ Nitrite [chloroplast]

20. Ammonia transport, chloroplast (NH4th)
   H+ [cytosol] + Ammonium [cytosol] ⇌ H+ [chloroplast] + Ammonium [chloroplast]

21. Homogentisate transport (HGENTISth)
   Homogentisate [cytosol] ⇌ Homogentisate [chloroplast]

22. Nonaprenyl diphosphate transport between mitochonria and plastid (NPDPt_h)
   All-trans-Nonaprenyl diphosphate [mitochondria] ⇌ All-trans-Nonaprenyl diphosphate [chloroplast]

23. Pyridoxal-5-phosphate transport between plastid and cytosol (PYRDX5Pt_h)
   Pyridoxal 5'-phosphate [cytosol] ⇌ Pyridoxal 5'-phosphate [chloroplast]

24. Glutamate:Na+ symporter, chloroplast (GLUNA1th)
   L-Glutamate [chloroplast] + Sodium [chloroplast] ⇌ L-Glutamate [cytosol] + Sodium [cytosol]
   Genes: PHATRDRAFT_50149 or Phatr3_EG02011

25. Vacuolar amino acid transporter (gln-L), chloroplast (GLNth)
   L-Glutamine [cytosol] + H+ [cytosol] ⇌ L-Glutamine [chloroplast] + H+ [chloroplast]
   Genes: PHATRDRAFT_49568 or PHATRDRAFT_9355

26. 4-amino-5-hydroxymethyl-2-methylpyrimidine transport between plastid and cytosol (AHMMPt_h)
   4-Amino-5-hydroxymethyl-2-methylpyrimidine [cytosol] ⇌ 4-Amino-5-hydroxymethyl-2-methylpyrimidine [chloroplast]

27. 1,4-Dihydroxy-2-naphthoate transport from peroxisome to plastid (DHNAt_x)
   1,4-Dihydroxy-2-naphthoate [peroxisome/glyoxysome] ⇌ 1,4-Dihydroxy-2-naphthoate [chloroplast]

28. Alanine:Na+ symporter, chloroplast (ALANA1t_h)
   L-Alanine [chloroplast] + Sodium [chloroplast] ⇌ L-Alanine [cytosol] + Sodium [cytosol]
   Genes: PHATRDRAFT_49073 or PHATRDRAFT_47653

29. Aspartate:Na+ symporter, chloroplast (ASPNA1th)
   L-Aspartate [cytosol] + Sodium [cytosol] ⇌ L-Aspartate [chloroplast] + Sodium [chloroplast]
   Genes: PHATRDRAFT_50149 or Phatr3_EG02011

30. Asparagine:Na+ symporter, chloroplast (ASNNA1t_h)
   L-Asparagine [chloroplast] + Sodium [chloroplast] ⇌ L-Asparagine [cytosol] + Sodium [cytosol]
   Genes: PHATRDRAFT_49073

31. Neutral amino acid transporter (gly), chloroplast (GLYNA1th)
   Glycine [cytosol] + Sodium [cytosol] ⇌ Glycine [chloroplast] + Sodium [chloroplast]
   Genes: PHATRDRAFT_49073 or PHATRDRAFT_47653

32. Neutral amino acid transporter (thr-L), chloroplast (THRNA1th)
   Sodium [cytosol] + L-Threonine [cytosol] ⇌ Sodium [chloroplast] + L-Threonine [chloroplast]
   Genes: PHATRDRAFT_49073 or PHATRDRAFT_47653

33. Neutral amino acid transporter (ser-L), chloroplast (SERNA1th)
   Sodium [cytosol] + L-Serine [cytosol] ⇌ Sodium [chloroplast] + L-Serine [chloroplast]
   Genes: PHATRDRAFT_49073 or PHATRDRAFT_47653

34. Amino acid transporter (his-L), chloroplast (HISth)
   H+ [cytosol] + L-Histidine [cytosol] ⇌ H+ [chloroplast] + L-Histidine [chloroplast]
   Genes: PHATRDRAFT_15324

35. Amino acid transporter (Phe-L), chloroplast (PHEt_h)
   H+ [chloroplast] + L-Phenylalanine [chloroplast] ⇌ H+ [cytosol] + L-Phenylalanine [cytosol]
   Genes: PHATRDRAFT_49568 or PHATRDRAFT_9355

36. Amino acid transporter (Cys-L), chloroplast (CYSt_h)
   L-Cysteine [chloroplast] + H+ [chloroplast] ⇌ L-Cysteine [cytosol] + H+ [cytosol]
   Genes: PHATRDRAFT_49568 or PHATRDRAFT_9355

37. Tyrosine permease, chloroplast (TYRth)
   H+ [cytosol] + L-Tyrosine [cytosol] ⇌ H+ [chloroplast] + L-Tyrosine [chloroplast]
   Genes: PHATRDRAFT_49568 or PHATRDRAFT_9355 or PHATRDRAFT_36976

38. Amino acid transporter (Val-L), chloroplast (VALt_h)
   Sodium [chloroplast] + L-Valine [chloroplast] ⇌ Sodium [cytosol] + L-Valine [cytosol]
   Genes: PHATRDRAFT_15324

39. Amino acid transporter (Leu-L), chloroplast (LEUt_h)
   L-Leucine [chloroplast] + Sodium [chloroplast] ⇌ L-Leucine [cytosol] + Sodium [cytosol]
   Genes: PHATRDRAFT_49568 or PHATRDRAFT_9355

40. Tryptophan permease, chloroplast (TRPth)
   H+ [cytosol] + L-Tryptophan [cytosol] ⇌ H+ [chloroplast] + L-Tryptophan [chloroplast]
   Genes: PHATRDRAFT_49568 or PHATRDRAFT_9355

41. Amino acid transporter (Ile-L), chloroplast (ILEt_h)
   L-Isoleucine [chloroplast] + Sodium [chloroplast] ⇌ L-Isoleucine [cytosol] + Sodium [cytosol]
   Genes: PHATRDRAFT_49568 or PHATRDRAFT_9355

42. Amino acid transporter (Lys-L), chloroplast (LYSt_h)
   H+ [chloroplast] + L-Lysine [chloroplast] ⇌ H+ [cytosol] + L-Lysine [cytosol]
   Genes: PHATRDRAFT_15324

43. Malate/oxaloacetate shuttle, chloroplast (MALOAAth)
   L-Malate [chloroplast] + Oxaloacetate [cytosol] ⇌ L-Malate [cytosol] + Oxaloacetate [chloroplast]

44. AKG/malate antiport (AKGMALth)
   2-Oxoglutarate [cytosol] + L-Malate [chloroplast] ⇌ 2-Oxoglutarate [chloroplast] + L-Malate [cytosol]
   Genes: PHATRDRAFT_8990

45. Phosphoenolpyruvate:Pi antiporter, chloroplast (PEPPIth)
   Phosphoenolpyruvate [cytosol] + Phosphate [chloroplast] → Phosphoenolpyruvate [chloroplast] + Phosphate [cytosol]
   Genes: Tpt1 [PHATRDRAFT_24610]

46. O2 transport (diffusion), chloroplast (O2thr)
   O2 [cytosol] ⇌ O2 [chloroplast]

47. H2O transport, chloroplast (H2Oth)
   H2O [cytosol] ⇌ H2O [chloroplast]

48. AMP transport, chloroplast (AMPth)
   AMP [cytosol] ⇌ AMP [chloroplast]

49. S-adenosyl methionine transport from the cytosol to the plastid (AMETt_h)
   S-Adenosyl-L-methionine [cytosol] → S-Adenosyl-L-methionine [chloroplast]
   Genes: PHATRDRAFT_15639

50. S Adenosyl L methionine reversible transport  mitochondrial (AMETtm)
   S-Adenosyl-L-methionine [cytosol] → S-Adenosyl-L-methionine [mitochondria]
   Genes: PHATRDRAFT_15639

51. Chorismate transport via diffusion, chloroplast (CHORt_h)
   Chorismate [cytosol] ⇌ Chorismate [chloroplast]

52. CMP transport via diffusion, chloroplast (CMPth)
   CMP [cytosol] ⇌ CMP [chloroplast]

53. 4-Methyl-2-oxopentanoate transport, chloroplast (4MOPt_h)
   4-Methyl-2-oxopentanoate [cytosol] ⇌ 4-Methyl-2-oxopentanoate [chloroplast]

54. 3-Carboxy-4-methyl-2-oxopentanoate transport, chloroplast (3C4MOPt_h)
   3-Carboxy-4-methyl-2-oxopentanoate [cytosol] ⇌ 3-Carboxy-4-methyl-2-oxopentanoate [chloroplast]

55. UTP transport from cytosol to the chloroplast (UTPt_h)
   UTP [cytosol] → UTP [chloroplast]

56. UDP transport from chloroplast to the cytosol (UDPt_h)
   UDP [chloroplast] → UDP [cytosol]

57. GTP transport from cytosol to the chloroplast (GTPt_h)
   GTP [cytosol] → GTP [chloroplast]

58. Dimethylallyl-diphosphate transport (DMPPth)
   Dimethylallyl diphosphate [chloroplast] → Dimethylallyl diphosphate [cytosol]

59. Glyoxylate transport from chloroplast to the cytosol (GLXt_h)
   Glyoxylate [chloroplast] → Glyoxylate [cytosol]

60. Divalent cation (Mg2+) transport system, chloroplast (MG2th)
   Magnesium [cytosol] → Magnesium [chloroplast]

61. Protoheme transport (chloroplast) (PHEMEth)
   Protoheme [chloroplast] → Protoheme [cytosol]

62. 5-Amino-1-(5-phospho-D-ribosyl)imidazole transport between the cytosol and chloroplast (AIRt_h)
   5-amino-1-(5-phospho-D-ribosyl)imidazole [cytosol] ⇌ 5-amino-1-(5-phospho-D-ribosyl)imidazole [chloroplast]

63. Hydrogen sulfide diffusion between the cytosol and chloroplast (H2St_h)
   Hydrogen sulfide [chloroplast] → Hydrogen sulfide [cytosol]

64. 5-Methylthioadenosine transport via diffusion, chloroplast (5MTAth)
   5-Methylthioadenosine [chloroplast] → 5-Methylthioadenosine [cytosol]

65. Biliverdin transport from cytosol to the chloroplast (BILIVERDt_h)
   Biliverdin cytosol [cytosol] → Biliverdin cytosol [chloroplast]

66. L-methionine transport from chloroplast to the cytosol (METt_h)
   L-Methionine [chloroplast] → L-Methionine [cytosol]

67. Myo-Inositol transport from chloroplast to the cytosol (MYOIt_h)
   Myo-Inositol [chloroplast] → Myo-Inositol [cytosol]

68. Adenosine 5"-phosphosulfate transport, chloroplast (APSt_h)
   Adenosine 5'-phosphosulfate [cytosol] ⇌ Adenosine 5'-phosphosulfate [chloroplast]

69. Plastid nucleotide transporter (CTP/ATP antiport) (CTPt_h)
   ATP [chloroplast] + CTP [cytosol] ⇌ ATP [cytosol] + CTP [chloroplast]
   Genes: PHATRDRAFT_11615

70. ADP:H+ symporter, chloroplast (ADPHt_h)
   ADP [cytosol] + H+ [cytosol] ⇌ ADP [chloroplast] + H+ [chloroplast]
   Genes: NTT1 [PHATRDRAFT_49533]

71. Lipoamide transport from the cytosol to the chloroplast (LPAMt_h)
   Lipoamide [cytosol] → Lipoamide [chloroplast]

72. Uroporphyrinogen III transport out of chloroplast into the cytosol (UPPG3t_h)
   Uroporphyrinogen III [chloroplast] → Uroporphyrinogen III [cytosol]

73. 5"-Deoxyadenosine transport from the chloroplast to the cytosol (DAD5t_h)
   5'-Deoxyadenosine [chloroplast] → 5'-Deoxyadenosine [cytosol]

74. Na+/H+ antiporter, chloroplast (NA1Hth)
   H+ [chloroplast] + Sodium [cytosol] ⇌ H+ [cytosol] + Sodium [chloroplast]
   Genes: PHATRDRAFT_10409 or PHATRDRAFT_48886

75. THMPPP transport from the cytosol to the chloroplast (THMPPPt_h)
   Thiamin triphosphate [cytosol] → Thiamin triphosphate [chloroplast]

76. 3-Phosphoadenylyl sulfate transport out of chloroplast into the cytosol (PAPSt_h)
   3'-Phosphoadenylyl sulfate [chloroplast] → 3'-Phosphoadenylyl sulfate [cytosol]

77. 1D-myo-Inositol 3-phosphate transport from the cytosol to the chloroplast (MI3PDt_h)
   1D-myo-Inositol 3-phosphate [cytosol] → 1D-myo-Inositol 3-phosphate [chloroplast]

78. Ornithine transport from the cytosol to the chloroplast (ORNt_h)
   Ornithine [cytosol] ⇌ Ornithine [chloroplast]

79. Pyridoxine phosphate transport from the cytosol to the chloroplast (PDX5Pt_h)
   Pyridoxine 5'-phosphate [cytosol] → Pyridoxine 5'-phosphate [chloroplast]

80. Prephenate transport, chloroplast (PPHNth)
   Prephenate [cytosol] ⇌ Prephenate [chloroplast]

81. Alpha-D-Ribose 1-phosphate transport from the cytosol to the chloroplast (R1Pt_h)
   Alpha-D-Ribose 1-phosphate [cytosol] → Alpha-D-Ribose 1-phosphate [chloroplast]

82. Ferrous iron transport, chloroplast (FE2th)
   Fe2+ [cytosol] → Fe2+ [chloroplast]
   Genes: ZIP1 [PHATRDRAFT_52343] or PHATRDRAFT_38445 or PHATRDRAFT_22166 or PHATRDRAFT_26405

83. Coproporphyrinogen III transport from the cytosol to the chloroplast (CPPPG3t_h)
   Coproporphyrinogen III [cytosol] → Coproporphyrinogen III [chloroplast]

84. UDP-6-sulfoquinovose (UDPSQt_h)
   UDP-6-sulfoquinovose [chloroplast] → UDP-6-sulfoquinovose [cytosol]

85. Phosphate transport, chloroplast (PIt_h)
   H+ [cytosol] + Phosphate [cytosol] ⇌ H+ [chloroplast] + Phosphate [chloroplast]
   Genes: PHATRDRAFT_11414

86. Chloride:proton antiporter (2:1) (CLt_h)
   Chloride [cytosol] + H+ [chloroplast] ⇌ Chloride [chloroplast] + H+ [cytosol]
   Genes: PHATRDRAFT_43785

87. Chloride:proton antiporter (2:1) (CLt_m)
   Chloride [cytosol] + H+ [mitochondria] ⇌ Chloride [mitochondria] + H+ [cytosol]
   Genes: PHATRDRAFT_39421

88. Sulfate transport, chloroplast (SO4t_h)
   2 H+ [cytosol] + Sulfate [cytosol] ⇌ 2 H+ [chloroplast] + Sulfate [chloroplast]

89. Dehydroascorbate exchange, thylakoid (DHASCBt_u)
   Dehydroascorbate [thylakoid] → Dehydroascorbate [chloroplast]

90. Sulfite tranport, chloroplast (SO3t_1)
   Sulfite [cytosol] ⇌ Sulfite [chloroplast]

91. ADP/ATP antiport, chloroplast (ATPt_h)
   ADP [cytosol] + ATP [chloroplast] → ADP [chloroplast] + ATP [cytosol]
   Genes: PHATRDRAFT_11615 Closed in the default model.

92. Nad transport, chloroplast (NADth)
   Nicotinamide adenine dinucleotide [cytosol] → Nicotinamide adenine dinucleotide [chloroplast]

93. CoA transporter, chloroplast (COAth)
   Coenzyme A [cytosol] → Coenzyme A [chloroplast]

94. FMN transport from the cytosol to the plastid (FMNt_h)
   FMN [cytosol] → FMN [chloroplast]

95. Thiamine transport to the cytosol from the plastid (THMt_h)
   Thiamin [chloroplast] → Thiamin [cytosol]

96. Thiamine diphosphate transport from the cytosol to the plastid (THMPPt_h)
   Thiamine diphosphate [cytosol] → Thiamine diphosphate [chloroplast]